Relations of Homo sapiens SMTNL2 in Comparative Toxicogenomics Database, through Pathway Commons
Pathway Commons computed the links between genes from records about chemicals. Many just mean that two genes share a chemical or a treatment in the cited papers.

SMTNL2 has its expression controlled by ESR2 [PMID 20404318]; LINC01996 [PMID 33656867].
SMTNL2 is affected by 17beta-estradiol [PMID 20404318, 31614463]; Arsenic [PMID 25304211]; N(alpha)-methyl-L-tryptophan [PMID 31054353]; N-methyl-4-phenylpyridinium [PMID 24810058]; Resveratrol [PMID 23557933]; benzo[a]pyrene [PMID 21871943, 27901495, 30157460]; benzo[e]pyrene [PMID 30157460]; butanal [PMID 26079696]; cisplatin [PMID 27392435]; crocidolite asbestos [PMID 25757056]; doxorubicin [PMID 29803840]; lead(0) [PMID 28903495]; methapyrilene [PMID 30157460]; methylmercury chloride [PMID 23179753]; sunitinib [PMID 31533062]; trichostatin A [PMID 24935251]; urethane [PMID 28818685]; valproic acid [PMID 21427059, 24383497, 24935251, 25979313, 29154799].